Wei2017 - tumor, T cell and cytokine interaction (BioModels BIOMD0000000778)

Organism: Homo sapiens
Publication: PMID 29250133
Annotated as: GO:0002418

The paper describes a model of tumor-immune interaction. Created by COPASI 4.25 (Build 207)
This model is described in the article: Periodically Pulsed Immunotherapy in a Mathematical Model of Tumor, CD4+ T Cells, and Antitumor Cytokine Interactions Hsiu-Chuan Wei, Jui-Ling Yu, Chia-Yu Hsu Computational and Mathematical Methods in Medicine Volume 2017, Article ID 2906282, 12 pages
Abstract:
Immunotherapy is one of the most recent approaches for controlling and curing malignant tumors. In this paper, we consider a mathematical model of periodically pulsed immunotherapy using CD4+ T cells and an antitumor cytokine. Mathematical analyses are performed to determine the threshold of a successful treatment. The interindividual variability is explored by one-, two-, and three-parameter bifurcation diagrams for a nontreatment case. Numerical simulation conducted in this paper shows that (i) the tumor can be regulated by administering CD4+ T cells alone in a patient with a strong immune system or who has been diagnosed at an early stage, (ii) immunotherapy with a large amount of an antitumor cytokine can boost the immune system to remit or even to suppress tumor cells completely, and (iii) through polytherapy the tumor can be kept at a smaller size with reduced dosages.

Compartments: tme (size 1) NCIT:C94498

Species
- T: initial 0.5; CL:0001064. tumor, normalised
- I: initial 0.01; CL:0000492. CD4 T cells, normalised
- C: initial 0; NCIT:C20464. antitumor cytokine, normalised

Reactions
1. tumor growth: (nothing) => T
   rate = tme * tg(r, T, K)
   GO:0000828
2. tumor killing: T => (nothing)
   modifier: C (raises the rate)
   rate = tme * tk(d, T, C, m)
   GO:0002418, GO:0008219
3. immune cell growth: (nothing) => I
   modifier: T (raises the rate)
   rate = tme * icg(beta, T, I, k)
   GO:0042098
4. immune cell death: I => (nothing)
   rate = tme * a * I
   GO:0008219
5. immunotherapy: (nothing) => I
   rate = tme * Constant_flux__irreversible(l1)
   NCIT:C15262
6. cytokine production: (nothing) => C
   modifiers: T (raises the rate), I (raises the rate)
   rate = tme * cyt(alpha, T, I, b)
   GO:0001816
7. cytokine decay: C => (nothing)
   rate = tme * u * C
   GO:0030163
8. chemotherapy: (nothing) => C
   rate = tme * Constant_flux__irreversible(l2)
   NCIT:C15632

Rules and equations
- I_plot = I / 100000
- T_plot = T / 100

Functions
- tg(r, T, K) = r * T * (1 - T / K)
- cyt(a, T, I, b) = a * T * I / (b + T)
- tk(d, T, C, m) = d * T * C / (m + T)
- icg(beta, T, I, k) = beta * T * I / (k + T)
- Constant_flux__irreversible(v) = v

Parameters
r = 0.01 1/d; K = 1000 1; d = 0.1 1/d; m = 50 1; beta = 0.1 1/d; k = 1000 1; a = 0.03 1/d; l1 = 0 1/d; alpha = 0.01 1/d; b = 100 1; u = 50 1/d; l2 = 0 1/d